Selenite-inducedROSinhibited the activity of JNK,s which further caused dephosphorylation of ATF2, a transcriptional factor of some cell cycle-related proteins such as Cylin A, Cyclin D3 and CDK4
The ROS/JNK/ATF2 pathway mediates selenite-induced leukemia NB4 cell cycle arrest and apoptosis in vitro and in vivo. J J An, et al. Cell Death Dis. 2013 Dec;4(12):e973. PMC3877548, F6

Selenite-inducedROSinhibited the activity of JNK,s which further caused dephosphorylation of ATF2, a transcriptional factor of some cell cycle-related proteins such as Cylin A, Cyclin D3 and CDK4. As a result, NB4 cells were arrested at G0/G1 phase and finally underwent an obvious apoptosis progression. After selenite exposure, ROS was arisen rapidly, which further inhibited JNK/ATF2 axis. The inactivation of ATF2 resulted in the decreased affinity of this transcriptional factor for the promoters of cyclin A, cyclin D3 and CDK4, which in turn led NB4 cells to be arrested at G0/G1 phase and undergo apoptosis

Automatic matches of the figure's words to Homo sapiens gene names (unchecked): MAPK10, MAPK9, ATF2, MAPK8
